MKL2: innate immunity interactions
Curated in InnateDB. Organism: Homo sapiens.

MKL2 interacts with Stat3 (physical association). pull down, epithelial cell, embryonic kidney cell line, PMID 24013128